# TTF1
Organism: Homo sapiens
Identifier: Q15361
Protein name: Transcription termination factor 1

Regulation collected from pathway and interaction resources:
1. ATM (Serine-protein kinase ATM) acts on TTF1 [SPIKE; PMID 17525332]
2. WWTR1 (WW domain-containing transcription regulator protein 1) activates TTF1 [SIGNOR; PMID 19010321]
3. Signalling regulators without a cited paper, each activates TTF1: PRKACA, PRKCA [KEGG]; SFTPC [Wang]
4. FOXA1 (Hepatocyte nuclear factor 3-alpha) induces transcription of TTF1 [ExTRI, NTNU.Curated; PMID 23358112]
5. FOXP3 (Forkhead box protein P3) regulates transcription of TTF1 [HTRIdb; PMID 20554955]
6. Binding partners, no direction known: BAZ2A [HINT, HPRD, Lit-BM-17; PMID 11532953, 15292447]; SMAD1 [HPRD, SPIKE; PMID 15231748]; SMAD7 [HPRD, SPIKE; PMID 15231748]

Intercellular roles and location: intracellular